Enzyme: triacylglycerol---sterol O-acyltransferase
EC 2.3.1.77
Class: Transferases > Acyltransferases > Transferring groups other than aminoacyl groups
Systematic name: triacylglycerol:3beta-hydroxysteroid O-acyltransferase
Also called: triacylglycerol:sterol acyltransferase

Reaction
  triacylglycerol + a 3beta-hydroxysteroid = diacylglycerol + a 3beta-hydroxysteroid ester

Reactions in KEGG
  Triacylglycerol + 3beta-Hydroxysteroid <=> Diacylglycerol + 3beta-Hydroxysteroid ester (R04055)

Substrates
  triacylglycerol; 3beta-hydroxysteroid

Products
  diacylglycerol; 3beta-hydroxysteroid ester

Comment
  Tripalmitoylglycerol and, more slowly, other triacylglycerols containing C6 to C22 fatty acids, can act as donors. The best acceptors are 3beta-hydroxysteroids with a planar ring system.

History
  EC 2.3.1.77 created 1984

References
  Zimowski J and Wojciechowski ZA. Acyl donors for sterol esterification by cell-free preparations from Sinapis alba roots. Phytochemistry 20:1799-1803 (1981)
